Relations of Homo sapiens NREP in PhosphoSitePlus, through Pathway Commons

NREP has its phosphorylation controlled by PRKCE [PMID 16229809]; PRKCZ [PMID 16229809].